Pathway figure: Genetic model of the insect melanin biosynthesis pathway ()
Paper: Genetic Basis of Melanin Pigmentation in Butterfly Wings. Linlin Zhang, et al. Genetics. 2017 Apr;205(4):1537-1550. PMC5378112, F1
Text mining of the figure suggests these Homo sapiens genes: AANAT, TH, DDC

Caption: Genetic model of the insect melanin biosynthesis pathway (). Tyrosine is the initial precursor for all insect melanins. Tyrosine hydroxylase (TH, encoded by pale) and DDC (encoded by Ddc) convert tyrosine to dihydroxyphenylalanine (DOPA) and dopamine (dihydroxyphenylethylamine), which are the precursors for black melanin synthesis, respectively. yellow is required for synthesizing DOPA and dopamine melanins, which are eumelanins. Laccase 2 is a phenoloxidase gene required for cuticular pigmentation. Yellowish–tan hues are produced by N-β-alanyl dopamine (NBAD) sclerotin, which requires the function of ebony, black, and tan. N-acetyl dopamine (NADA), which is catalyzed by aaNAT, is a major constituent of colorless or transparent cuticle.
